Possible Homo sapiens genes, matched automatically to the figure's text: PCK2, PCK1, ATF1

Caption: Schematic representation of S. pombe cell wall integrity pathway. Rho1 is activated by the sensors Wsc1 and Mtl2, which detect and transmit signals coming from the cell wall through the GEF Rgf1. Rho1 activates y the β-(1,3)-glucan synthase and stabilizes the kinases Pck1 and Pck2. Both kinases are activated by the Phospholipid-dependent kinase Ksg1 and in turn activate the β-(1,3)-glucan synthase. Rho2 is not activated by Wsc1 or Mlt2, but regulates the α-(1,3)-glucan synthase via Pck2. Additionally, Rho2-Pck2 are the main activators of the MAPK cell integrity pathway. Signaling of this pathway is transmitted through the MAPK module to Atf1 and Mbx1 transcription factors in the nucleus and to different targets such as the RNA-binding proteins Rnc1 or Ndr1 in the cytoplasm. Pmk1 also activates the Yam8/Cch1 calcium channel that in turns activates the phosphatase complex calcineurin. This phosphatase antagonizes the function of MAPK pathway in response to several stimuli. Other phosphatases including Pmp1, and the SAP-dependent phosphatases Ptc1, Pyp1 and Pyp2 negatively regulate Pmk1 activation.
Paper: Fission yeast cell wall biosynthesis and cell integrity signalling. Pilar Pérez, et al. Cell Surf. 2018 Dec;4:1-9. PMC7388972, F5
Pathway figure: Schematic representation of S. pombe cell wall integrity pathway.
